LRP1B: innate immunity interactions
Curated in InnateDB. Organism: Homo sapiens.

- ZFP41 interacts with LRP1B (physical association). anti tag coimmunoprecipitation, epithelial cell, embryonic kidney cell line, PMID 26186194